N-glycan metabolism: steps and enzymes across species

Class: Glycan metabolism. Curated in 11 organisms.

Members:
- Glucosidase 2 subunit beta, 6 proteins
- Neutral alpha-glucosidase AB (EC 3.2.1.207), 5 proteins: N(4)-(alpha-D-Glc-(1->3)-alpha-D-Man-(1->2)-alpha-D-Man-(1->2)-alpha-D-Man-(1->3)-[alpha-D-Man-(1->2)-alpha-D-Man-(1->3)-[alpha-D-Man-(1->2)-alpha-D-Man-(1->6)]-alpha-D-Man-(1->6)]-beta-D-Man-(1->4)-beta-D-GlcNAc-(1->4)-beta-D-GlcNAc)-L-asparaginyl-[protein] + H2O = N(4)-(alpha-D-Man-(1->2)-alpha-D-Man-(1->2)-alpha-D-Man-(1->3)-[alpha-D-Man-(1->2)-alpha-D-Man-(1->3)-[alpha-D-Man-(1->2)-alpha-D-Man-(1->6)]-alpha-D-Man-(1->6)]-beta-D-Man-(1->4)-beta-D-GlcNAc-(1->4)-beta-D-GlcNAc)-L-asparaginyl-[protein] (N-glucan mannose isomer 9A1,2,3B1,2,3) + beta-D-glucose; N(4)-(alpha-D-Glc-(1->3)-alpha-D-Glc-(1->3)-alpha-D-Man-(1->2)-alpha-D-Man-(1->2)-alpha-D-Man-(1->3)-[alpha-D-Man-(1->2)-alpha-D-Man-(1->3)-[alpha-D-Man-(1->2)-alpha-D-Man-(1->6)]-alpha-D-Man-(1->6)]-beta-D-Man-(1->4)-beta-D-GlcNAc-(1->4)-beta-D-GlcNAc)-L-asparaginyl-[protein] + H2O = N(4)-(alpha-D-Glc-(1->3)-alpha-D-Man-(1->2)-alpha-D-Man-(1->2)-alpha-D-Man-(1->3)-[alpha-D-Man-(1->2)-alpha-D-Man-(1->3)-[alpha-D-Man-(1->2)-alpha-D-Man-(1->6)]-alpha-D-Man-(1->6)]-beta-D-Man-(1->4)-beta-D-GlcNAc-(1->4)-beta-D-GlcNAc)-L-asparaginyl-[protein] + beta-D-glucose
- Glucosidase 2 subunit alpha (EC 3.2.1.207), 2 proteins: N(4)-(alpha-D-Glc-(1->3)-alpha-D-Man-(1->2)-alpha-D-Man-(1->2)-alpha-D-Man-(1->3)-[alpha-D-Man-(1->2)-alpha-D-Man-(1->3)-[alpha-D-Man-(1->2)-alpha-D-Man-(1->6)]-alpha-D-Man-(1->6)]-beta-D-Man-(1->4)-beta-D-GlcNAc-(1->4)-beta-D-GlcNAc)-L-asparaginyl-[protein] + H2O = N(4)-(alpha-D-Man-(1->2)-alpha-D-Man-(1->2)-alpha-D-Man-(1->3)-[alpha-D-Man-(1->2)-alpha-D-Man-(1->3)-[alpha-D-Man-(1->2)-alpha-D-Man-(1->6)]-alpha-D-Man-(1->6)]-beta-D-Man-(1->4)-beta-D-GlcNAc-(1->4)-beta-D-GlcNAc)-L-asparaginyl-[protein] (N-glucan mannose isomer 9A1,2,3B1,2,3) + beta-D-glucose; N(4)-(alpha-D-Glc-(1->3)-alpha-D-Glc-(1->3)-alpha-D-Man-(1->2)-alpha-D-Man-(1->2)-alpha-D-Man-(1->3)-[alpha-D-Man-(1->2)-alpha-D-Man-(1->3)-[alpha-D-Man-(1->2)-alpha-D-Man-(1->6)]-alpha-D-Man-(1->6)]-beta-D-Man-(1->4)-beta-D-GlcNAc-(1->4)-beta-D-GlcNAc)-L-asparaginyl-[protein] + H2O = N(4)-(alpha-D-Glc-(1->3)-alpha-D-Man-(1->2)-alpha-D-Man-(1->2)-alpha-D-Man-(1->3)-[alpha-D-Man-(1->2)-alpha-D-Man-(1->3)-[alpha-D-Man-(1->2)-alpha-D-Man-(1->6)]-alpha-D-Man-(1->6)]-beta-D-Man-(1->4)-beta-D-GlcNAc-(1->4)-beta-D-GlcNAc)-L-asparaginyl-[protein] + beta-D-glucose
- Probable glucan 1,3-alpha-glucosidase (EC 3.2.1.207), 1 protein: N(4)-(alpha-D-Glc-(1->3)-alpha-D-Man-(1->2)-alpha-D-Man-(1->2)-alpha-D-Man-(1->3)-[alpha-D-Man-(1->2)-alpha-D-Man-(1->3)-[alpha-D-Man-(1->2)-alpha-D-Man-(1->6)]-alpha-D-Man-(1->6)]-beta-D-Man-(1->4)-beta-D-GlcNAc-(1->4)-beta-D-GlcNAc)-L-asparaginyl-[protein] + H2O = N(4)-(alpha-D-Man-(1->2)-alpha-D-Man-(1->2)-alpha-D-Man-(1->3)-[alpha-D-Man-(1->2)-alpha-D-Man-(1->3)-[alpha-D-Man-(1->2)-alpha-D-Man-(1->6)]-alpha-D-Man-(1->6)]-beta-D-Man-(1->4)-beta-D-GlcNAc-(1->4)-beta-D-GlcNAc)-L-asparaginyl-[protein] (N-glucan mannose isomer 9A1,2,3B1,2,3) + beta-D-glucose; N(4)-(alpha-D-Glc-(1->3)-alpha-D-Glc-(1->3)-alpha-D-Man-(1->2)-alpha-D-Man-(1->2)-alpha-D-Man-(1->3)-[alpha-D-Man-(1->2)-alpha-D-Man-(1->3)-[alpha-D-Man-(1->2)-alpha-D-Man-(1->6)]-alpha-D-Man-(1->6)]-beta-D-Man-(1->4)-beta-D-GlcNAc-(1->4)-beta-D-GlcNAc)-L-asparaginyl-[protein] + H2O = N(4)-(alpha-D-Glc-(1->3)-alpha-D-Man-(1->2)-alpha-D-Man-(1->2)-alpha-D-Man-(1->3)-[alpha-D-Man-(1->2)-alpha-D-Man-(1->3)-[alpha-D-Man-(1->2)-alpha-D-Man-(1->6)]-alpha-D-Man-(1->6)]-beta-D-Man-(1->4)-beta-D-GlcNAc-(1->4)-beta-D-GlcNAc)-L-asparaginyl-[protein] + beta-D-glucose
- Probable glucan 1,3-alpha-glucosidase (EC 3.2.1.84), 1 protein: Hydrolysis of terminal (1->3)-alpha-D-glucosidic links in (1->3)-alpha-D-glucans.
